yklA
Bacillus subtilis 168, DBTBS 4.1

Genes
Genes Synonyms Direction Genome position Function COG ID
yklA ohrA + 1380284..1380709

 

Operon evidence: Genome analysis
Reference: Volker U, et al. (1998)

Promoters

Binding factor Regulation Location Absolute position Binding seq.(cis-element) Experimental evidence
YkmA Negative -27:+3 1380924..1380953 TCAAATTTAATTGTGTACAATTTAATTGTA Fuangthong M, et al. (2001): PE RG DP
SigA Promoter -50:+6 1380901..1380956 TTTATACGCGAAAAATTGACATTTCAAATTTAATTGTGTACAATTTAATTGTATAA Volker U, et al. (1998): PE HM

Terminator

Terminator sequence Absolute position Position from stop codon Free energy [kcal/mol] Downstream of
AAAAAGAGGATGCCTGTACAAGGCATCCTCAATTTTTTTGATGAAGT
     >>>>>>>>>>     <<<<<<<<<<
1381411..1381435
702..726
-22.8
yklA
